RAPGEF2 (Homo sapiens): relations recorded in Comparative Toxicogenomics Database
Pathway Commons computed the links between genes from records about chemicals. Many just mean that two genes share a chemical or a treatment in the cited papers.

RAPGEF2 has its expression controlled by MAGI1 [PMID 32198055]; MIR486-1 [PMID 32198055]; TGFB1 [PMID 30165855].
RAPGEF2 has its state changed by AQP7 [PMID 11972053, 32406909]; AQP9 [PMID 11972053, 19341753, 32406909]; AS3MT [PMID 28537708, 32406909]; CTSL [PMID 23968587, 32406909]; GSTO1 [PMID 16930657, 32406909]; PNP [PMID 12928150, 19248796, 32406909]; SLCO1B1 [PMID 16479312, 32406909].
RAPGEF2 is affected by (-)-epigallocatechin 3-gallate [PMID 22079256]; 17beta-estradiol [PMID 30165855]; 3,3',4,4',5-pentachlorobiphenyl [PMID 19692669]; Copper [PMID 20971185, 30911355]; Enterolactone [PMID 19167446]; FR900359 [PMID 37730182]; Lactic Acid [PMID 30851411]; Nor-9-carboxy-delta9-THC [PMID 30521419]; Silver [PMID 26014281]; Vitamin E [PMID 19244175]; Zinc deficiency [PMID 18593933]; aflatoxin B1 [PMID 22100608, 27153756]; arachidonic acid [PMID 16704987]; aristolochic acid A [PMID 33212167]; arsenite(3-) [PMID 32406909]; benzo[a]pyrene [PMID 27901495]; benzo[a]pyrene diol epoxide I [PMID 19150397]; caffeine [PMID 35688186]; chelator [PMID 30911355]; chromium(6+) [PMID 30690063]; copper(II) sulfate [PMID 19549813]; coumarin [PMID 35688186]; coumestrol [PMID 19167446]; folic acid [PMID 21867686]; formaldehyde [PMID 20655997].
RAPGEF2 is affected by geldanamycin [PMID 26705709]; hemin [PMID 32198055]; hexadecanoic acid [PMID 28073184]; hydroquinone [PMID 32198055]; methylmercury chloride [PMID 28001369]; naphthoquinone [PMID 23811387]; ochratoxin A [PMID 30763683]; potassium chromate [PMID 22079256, 22714537]; quercetin [PMID 21632981]; sodium arsenite [PMID 29301061, 29361514, 34032870]; taurine [PMID 16579726]; tert-butyl hydroperoxide [PMID 15336504]; testosterone enanthate [PMID 17440010]; thimerosal [PMID 27188386]; triacsin C [PMID 16704987]; trichostatin A [PMID 24935251]; urethane [PMID 28818685]; valproic acid [PMID 23179753, 25979313, 27188386, 29154799].
RAPGEF2 is in a complex with G3BP1.